Fkbp7 (MGI:MGI:1336879)
Organism: Mus musculus
Type: Gene Ontology causal activity model

Annotated activities:
- Fkbp7 has calcium ion binding [direct assay: PMID 9806833]
- Fkbp7 has protein binding; input Hspa5 [physical interaction: PMID 14960307]
Other statements:
- Fkbp7 (located in endoplasmic reticulum) [direct assay: PMID 9806833]